Top network depicting the influence of high fat diet on mammary tumor gene expression (Ingenuity Pathway Analysis Knowledge Base)
Dietary fat alters pulmonary metastasis of mammary cancers through cancer autonomous and non-autonomous changesin gene expression. Michele La Merrill, et al. Clin Exp Metastasis. 2010 Feb;27(2):107-116. PMC6314014, F1

Top network depicting the influence of high fat diet on mammary tumor gene expression (Ingenuity Pathway Analysis Knowledge Base). One axillary mammary tumor per mouse was used for microarray analyses (n = 64 and 67 microarrays of mammary tumor RNA from mice fed HFD and MCD, respectively). Gene networks depict the direct physical (solid) or indirect (dashed) interactions of molecules and genes’ products, including those genes not identified as significant on the microarrays, thus networks are ranked such that the highest ranked network contains the highest number of significantly expressed genes. Red nodes denote significant upregulation comparing high fat diet-relative to matched control diet-fed mice (Q = 0)

Text mining of the figure suggests these Homo sapiens genes: GATA5, HBB, HBA2, HBA1, GATA6, CEACAM5, MAPK13, AGER, PTEN, MAPKAPK5, SAA2, COL4A2, TNF, FGF10, CASP3, DDX5, ANPEP, NDRG1, SPHK1, LDHA, EIF3E, CFLAR, PRKDC, PABPC1, EIF4G1, EIF4G3
Text mining of the figure suggests these Mus musculus genes: Gata5, Hbb, Gata6, Ceacam5, Mapk13, alp, Ager, Pten, Mapkapk5, Saa2, Col4a2, Tnf, Fgf10, Casp3, Ddx5, Anpep, Ndrg1, Sphk1, Ldha, Eif3e, Cflar, Prkdc, Pabpc1, Eif4g1, Eif4g3
